D-malate degradation

Organisms with evidence: Escherichia coli str. K-12 substr. MG1655
Source: MetaCyc

Identifier: PWY0-1465
Pathway class: Carboxylic Acid Degradation
Expected taxonomic range: Bacteria; Archaea

Steps:
1. (R)-malate + NAD+ => pyruvate + NADH + CO2 (EC 1.1.1.83; 1.1.1.83-RXN)
   enzyme: D-malate dehydrogenase (decarboxylating) [Escherichia coli], encoded by dmlA (b1800); cofactors: K+, Mg2+; located in cytosol

Genes (1): dmlA
